Taurochenodeoxycholate (cpd03246) in ModelSEED biochemistry

formula C26H44NO6S, charge -1, mass 498.0; SMILES C[C@H](CCC(=O)NCCS(=O)(=O)[O-])[C@H]1CC[C@H]2[C@@H]3[C@H](O)C[C@@H]4C[C@H](O)CC[C@]4(C)[C@H]3CC[C@]12C; InChIKey BHTRKEVKTKCXOH-BJLOMENOSA-M

Synonyms: 2-[(3alpha,7alpha-dihydroxy-24-oxo-5beta-cholan-24-yl)amino]ethanesulfonate; Chenodeoxycholoyltaurine; N-(3alpha,7alpha-dihydroxy-5beta-cholan-24-oyl)taurine; Taurochenodeoxycholic acid; chenodeoxycholoyltaurine; taurochenodeoxycholate anion; taurochenodeoxycholate(1-)

KEGG C05465; MetaCyc CPD-7283; ChEBI 9407; BiGG tdchola

Formed in:
- Taurine + Chenodeoxycholoyl-CoA <=> CoA + H+ + Taurochenodeoxycholate (rxn14228, EC 2.3.1.65)
- H2O [inside] + ATP [inside] + Taurochenodeoxycholate [inside] => ADP [inside] + Phosphate [inside] + H+ [inside] + Taurochenodeoxycholate [outside] (rxn52879)
- H2O [inside] + ATP [inside] + GSH [inside] + Taurochenodeoxycholate [inside] <=> ADP [inside] + Phosphate [inside] + GSH [outside] + H+ [inside] + Taurochenodeoxycholate [outside] (rxn56085)
- Adenosine 3-5-bisphosphate + H+ + taurochenodeoxycholate 7-sulfate => 3-phosphoadenylylsulfate + Taurochenodeoxycholate (rxn56347)
Consumed in:
- H2O + Taurochenodeoxycholate <=> Taurine + Chenodiol (rxn02796, EC 3.5.1.24, 3.5.1.74)
- NADPH + O2 + H+ + Taurochenodeoxycholate => H2O + NADP + Taurohyocholate (rxn04984, EC 1.14.13.97)
- O2 + Taurochenodeoxycholate + Reduced flavin <=> H2O + H+ + Taurohyocholate + Flavin (rxn46887)
- O2 + Taurochenodeoxycholate + reduced [NADPH--hemoprotein reductase] <=> H2O + H+ + Taurohyocholate + oxidized [NADPH--hemoprotein reductase] (rxn49168)
- NAD + Taurochenodeoxycholate <=> NADH + H+ + 7-oxotaurolithocholate (rxn53576)
- NADP + Taurochenodeoxycholate <=> NADPH + H+ + 7-oxotaurolithocholate (rxn55779)